Organism: Mus musculus

Ligands in cell-cell communication lists:
- Hdc (Histidine decarboxylase): listed by LIANA mouse consensus, NicheNet v1, OmniPath ligrecextra; stimulation; PMID 32196115, 1768863
- Agt (Angiotensinogen): listed by NicheNet v1; predicted
- Anxa1 (Annexin A1): listed by NicheNet v1; predicted
- Apln (Apelin): listed by NicheNet v1; predicted
- App (Amyloid-beta precursor protein): listed by NicheNet v1; predicted
- C3 (Complement C3): listed by NicheNet v1; predicted
- CCL16: listed by Yuzwa 2016
- Ccl19 (C-C motif chemokine 19): listed by NicheNet v1; predicted
- Ccl20 (C-C motif chemokine 20): listed by NicheNet v1; predicted
- Ccl21a (C-C motif chemokine 21a): listed by NicheNet v1; predicted
- Ccl25 (C-C motif chemokine 25): listed by NicheNet v1; predicted
- Ccl28 (C-C motif chemokine 28): listed by NicheNet v1; predicted
- Ccl5 (C-C motif chemokine 5): listed by NicheNet v1; predicted
- Cort (Cortistatin): listed by NicheNet v1; predicted
- Cxcl1 (Growth-regulated alpha protein): listed by NicheNet v1; predicted
- Cxcl10 (C-X-C motif chemokine 10): listed by NicheNet v1; predicted
- Cxcl11 (C-X-C motif chemokine 11): listed by NicheNet v1; predicted
- Cxcl12 (Stromal cell-derived factor 1): listed by NicheNet v1; predicted
- Cxcl13 (C-X-C motif chemokine 13): listed by NicheNet v1; predicted
- Cxcl16 (C-X-C motif chemokine 16): listed by NicheNet v1; predicted
- Cxcl2 (C-X-C motif chemokine 2): listed by NicheNet v1; predicted
- Cxcl5 (C-X-C motif chemokine 5): listed by NicheNet v1; predicted
- Cxcl9 (C-X-C motif chemokine 9): listed by NicheNet v1; predicted
- Gal (Galanin peptides): listed by NicheNet v1; predicted
- Gm13306: listed by NicheNet v1; predicted
- Hc: listed by NicheNet v1; predicted
- Hebp1 (Heme-binding protein 1): listed by NicheNet v1; predicted
- Heca: listed by Cain 2020
- Hist (made or released through Hdc): listed by CellChatDB v2; Histamine signalling; non-protein signaling; PMID 35378699, 10444208
- Histamine: listed by MEBOCOST; metabolite receptor; PMID 30414378
- Insl5 (Insulin-like peptide INSL5): listed by NicheNet v1; predicted
- Kng1 (Kininogen-1): listed by NicheNet v1; predicted
- Nms (Neuromedin-S): listed by NicheNet v1; predicted
- Nmu (Neuromedin-U): listed by NicheNet v1; predicted
- Npb (Neuropeptide B): listed by NicheNet v1; predicted
- Npw: listed by NicheNet v1; predicted
- Npy (Pro-neuropeptide Y): listed by NicheNet v1; predicted
- Pdyn (Proenkephalin-B): listed by NicheNet v1; predicted
- Penk (Proenkephalin-A): listed by NicheNet v1; predicted
- Pf4 (Platelet factor 4): listed by NicheNet v1; predicted
- Pmch (Pro-MCH): listed by NicheNet v1; predicted
- Pnoc (Prepronociceptin): listed by NicheNet v1; predicted
- Pomc (Pro-opiomelanocortin): listed by NicheNet v1; predicted
- Ppbp: listed by NicheNet v1; predicted
- Ppy (Pancreatic polypeptide prohormone): listed by NicheNet v1; predicted
- Pyy (Peptide YY): listed by NicheNet v1; predicted
- Rln3 (Relaxin-3): listed by NicheNet v1; predicted
- Saa1 (Serum amyloid A-1 protein): listed by NicheNet v1; predicted
- Sst (Somatostatin): listed by NicheNet v1; predicted

Receptor: Hrh4
Protein name: Histamine H4 receptor